Pathway figure: Disruption of Sphingolipid Metabolism Elicits Apoptosis-Associated Reproductive Defects in Drosophila
Paper: Disruption of Sphingolipid Metabolism Elicits Apoptosis-Associated Reproductive Defects in Drosophila. Van H. Phan, et al. Dev Biol. ;309(2):329-341. PMC2094363, F1
Text mining of the figure suggests these Drosophila melanogaster genes: lace, Spt, ifc, CDase, SK, Sply

Caption: An overview of the enzymes responsible for the generation and degradation of sphingolipid signaling molecules. Disruption of the sphingosine-1-phosphate lyase gene causes accumulation of key sphingolipid metabolites (red arrows).
